Type: protein
Organism: Homo sapiens

Targets:
- [this protein] up-regulates Synaptic_plasticity (phenotype) (indirect). PMID 25882190
- [this protein] up-regulates the activity of MAGI2 by binding. PMID 22626542
- [this protein] up-regulates the activity of NRXN1 by binding. PMID 18923512
- [this protein] up-regulates the activity of NRXN1 by binding. PMID 18923512
- [this protein] up-regulates the activity of NRXN2 by binding. PMID 18923512
- [this protein] up-regulates the activity of NRXN2 by binding. PMID 18923512
- [this protein] up-regulates the activity of NRXN3 by binding. PMID 18923512
- [this protein] up-regulates the activity of NRXN3 by binding. PMID 18923512
- [this protein] up-regulates the activity of DLG4 by relocalization. PMID 18923512

Regulator: NLGN2
Identifier: Q8NFZ4
Protein name: Neuroligin-2